B4GAT1: pathway-derived functional interactions
Reactome functional interaction network. Organism: Homo sapiens.

- B4GAT1 acts on [catalysis] ACAN, FMOD, KERA, LUM, OGN, OMD, PRELP.
- B4GAT1 is functionally linked, without direction, to [same complex] LARGE1, LARGE2.